D-gluconate degradation in Saccharomyces cerevisiae (strain ATCC 204508 / S288c) (Baker's yeast)

Class: Carbohydrate acid metabolism

Member: Probable gluconokinase, gene YDR248C, UniProt Q03786, EC 2.7.1.12
  D-gluconate + ATP = 6-phospho-D-gluconate + ADP + H(+) [RHEA:19433]
  Location: Cytoplasm
